Possible Homo sapiens genes, matched automatically to the figure's text: SOD1, SOD2, KEAP1, SOD3

Caption: Activation of Keap1–Nrf2–ARE pathway by ROS.
Paper: Teaching the basics of redox biology to medical and graduate students: Oxidants, antioxidants and disease mechanisms. Balaraman Kalyanaraman. Redox Biol. 2013;1(1):244-257. PMC3757692, F15
Pathway figure: Activation of Keap1–Nrf2–ARE pathway by ROS
